EC 3.1.1.46: Deoxylimonate A-ring-lactonase (BRENDA)
Reaction: deoxylimonate + H2O = deoxylimononic acid D-ring-lactone
Class: Hydrolases > Acting on ester bonds > Carboxylic-ester hydrolases
Synonyms: Deoxylimonate A-ring lactone hydrolase

Protein:
- Citrus x microcarpa [Hasegawa 1980]
- grapefruit; Citrus x paradisi [Hasegawa 1980]

Natural substrates and products:
- deoxylimonate + H2O -> ? (metabolism of limonoids via deoxylimonoid pathway); Citrus x paradisi, Citrus x microcarpa [Hasegawa 1980]

Substrates and products:
- deoxylimonate + H2O -> deoxylimononic acid D-ring-lactone (opens the A-ring lactone of the triterpenoid deoxylimonic acid, leaving the D-ring-lactone intact); Citrus x paradisi, Citrus x microcarpa [Hasegawa 1980]

Source tissue:
- leaf; Citrus x microcarpa [Hasegawa 1980]
- seed; Citrus x paradisi [Hasegawa 1980]

References:
[Hasegawa 1980] Hasegawa, S.; Bennett, R.D.; Verdon, C.P. Metabolism of limonoids via a deoxylimonoi pathway in Citrus (1980), Phytochemistry, 19, 1445-1447.